Reaction: melibiose + PD00208 = MONOMER0-161
Not balanced or not checked.
Compounds:
- melibiose (MNXM1103965; chebi:28053), C12H22O11, charge 0, SMILES OC[C@H]1O[C@H](OC[C@H]2OC(O)[C@H](O)[C@@H](O)[C@@H]2O)[C@H](O)[C@@H](O)[C@H]1O
- PD00208 (MNXM588820; seedM:cpd29448)
- MONOMER0-161 (MNXM570856; seedM:cpd29360)

The same reaction in each source database:
- ModelSEED: Melibiose + PD00208 = MONOMER0-161

Names: RXN0-294.c

Source identifiers: ModelSEED rxn28640
MetaNetX MNXR178413
